SRGAP2 (Homo sapiens): relations recorded in Comparative Toxicogenomics Database
This database curates links between chemicals and genes. Its gene-to-gene pairs are inferred by rule, often only because both genes are linked to the same chemical, so the cited papers may not show a direct effect.

SRGAP2 has its expression controlled by NOG [PMID 27188386].
SRGAP2 has its state changed by AQP7 [PMID 11972053, 32406909]; AQP9 [PMID 11972053, 19341753, 32406909]; AS3MT [PMID 28537708, 32406909]; CTSL [PMID 23968587, 32406909]; GSTO1 [PMID 16930657, 32406909]; OGA; PNP [PMID 12928150, 19248796, 32406909]; SLCO1B1 [PMID 16479312, 32406909].
SRGAP2 is affected by (-)-epigallocatechin 3-gallate [PMID 22079256]; CGP 52608 [PMID 28238834]; Delta(9)-tetrahydrocannabinol [PMID 29691375]; Lactic Acid [PMID 30851411]; acrolein [PMID 32699268]; alpha-pinene [PMID 32699268]; arachidonic acid [PMID 16704987]; arsenite(3-) [PMID 32406909]; benzo[a]pyrene [PMID 19770486, 20064835, 21632981, 22316170, 26238291]; bisphenol A [PMID 25047013, 25181051, 30816183, 32528016, 33670352, 34947998]; caffeine [PMID 35688186]; calcitriol [PMID 16002434]; cisplatin [PMID 19561079]; copper(II) oxide [PMID 22077320]; copper(II) sulfate [PMID 19549813]; dicrotophos [PMID 28302478]; dorsomorphin [PMID 27188386]; doxorubicin [PMID 29803840]; enzyme inhibitor [PMID 23301498]; gold molecular entity [PMID 34973136]; hydrogen peroxide [PMID 20044591]; ivermectin [PMID 32959892]; lead(0) [PMID 28903495]; melphalan [PMID 22363485]; menadione [PMID 20044591].
SRGAP2 is affected by methylmercury chloride [PMID 28001369]; nickel atom [PMID 25583101]; ozone [PMID 32699268]; paracetamol [PMID 22230336, 25704631, 29067470]; potassium chromate [PMID 22079256]; triacsin C [PMID 16704987]; trichostatin A [PMID 24935251]; urethane [PMID 28818685]; valproic acid [PMID 23179753, 26272509, 27188386]; volatile organic compound [PMID 32699268].
SRGAP2 is in a complex with G3BP1; RORA.